# Drospirenone (JAN/USP/INN)
KEGG drug D03917
Also called: Slynd (TN); Slinda (TN)

Properties
  Formula: C24H30O3
  Exact mass: 366.2195
  Mol weight: 366.49

Efficacy
  Contraceptive, Aldosterone antagonist

Targets
  NR3C2 (MR)
  NR3C3 (PGR)

Pathways of the targets
  Oocyte meiosis (hsa04114)
  Progesterone-mediated oocyte maturation (hsa04914)
  Estrogen signaling pathway (hsa04915)

Metabolism
  Enzyme: CYP3A4

Class
  Cardiovascular agent
  DG03231  Antihypertensive
  DG01676  Aldosterone antagonist
  Metabolizing enzyme substrate
  DG01633  CYP3A/CYP3A4 substrate
  DG02913  CYP3A4 substrate

Classification
  Anatomical Therapeutic Chemical (ATC) classification > G GENITO URINARY SYSTEM AND SEX HORMONES > G03 SEX HORMONES AND MODULATORS OF THE GENITAL SYSTEM > G03A HORMONAL CONTRACEPTIVES FOR SYSTEMIC USE > G03AC Progestogens > G03AC10 Drospirenone
  USP drug classification > Contraceptives > Oral Progestins > Drospirenone
  Therapeutic category of drugs in Japan > 2  Agents affecting individual organs > 25  Urogenital and anal organ agents > 254  Contraceptives > 2549  Others
  Drug groups > Cardiovascular agent > DG03231  Antihypertensive > DG01676  Aldosterone antagonist
  Drug groups > Metabolizing enzyme substrate > DG01633  CYP3A/CYP3A4 substrate > DG02913  CYP3A4 substrate
  Drug classes > Cardiovascular agent > DG01676  Aldosterone antagonist
  Drug classes > Cardiovascular agent > DG03231  Antihypertensive
  Target-based classification of drugs > Nuclear receptors > Estrogen like receptors > 3-Ketosteroid receptor > NR3C2 (MR)
  Target-based classification of drugs > Nuclear receptors > Estrogen like receptors > 3-Ketosteroid receptor > NR3C3 (PGR)
  New drug approvals in Japan [br08318.html] > Drugs with new active ingredients
  Drug metabolizing enzymes and transporters [br08309.html] > Drug metabolizing enzymes

Comment
  Spironolactone derivative
  Progestin
  Therapeutic category: 2549
  ATC code: G03AC10
  Product: D03917<JP/US>
  Product (mixture): D09741<JP/US> D12047<JP/US> D12130<US> D12497<US>

Cross-references
  CAS: 67392-87-4
  PubChem: 47205906
  ChEBI: 50838
  LigandBox: D03917
  J-GLOBAL: J310.243B
